FHIT (Homo sapiens): relations recorded in PhosphoSitePlus

FHIT has its phosphorylation controlled by SRC [PMID 15007172, 15835917, 16407838, 17142325, 19004824].